dTDP-rhamnose synthesis

Functional roles, each with the reactions it catalyses.

Glucose-1-phosphate cytidylyltransferase (EC 2.7.7.33)
  CTP + H+ + Glucose-1-phosphate <=> PPi + CDP-glucose (rxn00702)
Glucose-1-phosphate thymidylyltransferase (EC 2.7.7.24)
  H+ + Glucose-1-phosphate + TTP <=> PPi + dTDPglucose (rxn01675)
dTDP-glucose 4,6-dehydratase (EC 4.2.1.46)
  dTDPglucose => H2O + dTDP-4-oxo-6-deoxy-D-glucose (rxn01997)
dTDP-4-dehydrorhamnose 3,5-epimerase (EC 5.1.3.13)
  dTDP-4-oxo-6-deoxy-D-glucose <=> dTDP-4-oxo-L-rhamnose (rxn02000)
dTDP-4-dehydrorhamnose reductase (EC 1.1.1.133)
  NADP + dTDP-rhamnose <=> NADPH + H+ + dTDP-4-oxo-L-rhamnose (rxn02003)

Class: Cell Wall and Capsule > Capsular and extracellular polysacchrides